Category: Endothelial
Organism: Homo sapiens
Source: UniProt tissue, tissue

Members (9):
BRINP3, CDC42EP1, DAB2IP, FAT1, GPER1, PKP2, RASA1, ROBO4, TMEM204